PTGS1
Type: protein
Organism: Homo sapiens
Identifier: P23219
Protein name: Prostaglandin G/H synthase 1

Curated causal relations that act on it:
- ZBTB46 (Zinc finger and BTB domain-containing protein 46) increases the expression of PTGS1 by transcriptional regulation.
  Evidence (PMID 30312731; Homo sapiens, pancreatic cancer cell): ZBTB46 acts as a transcriptional coactivator that binds to the promoter of prostaglandin-endoperoxide synthase 1 (PTGS1) and transcriptionally regulated PTGS1 levels.
- 5-benzoyl-2,3-dihydro-1H-pyrrolizine-1-carboxylic acid (chemical) down-regulates the activity of PTGS1 by chemical inhibition.
  Evidence (PMID 22091869; in vitro): Here we report the application of STD-NMR to characterize the binding of the anti-inflammatory drugs ibuprofen, diclofenac, and ketorolac to COX-1 and COX-2.
- acetylsalicylic acid (chemical) down-regulates PTGS1 by chemical inhibition.
  Evidence (PMID 11809688; Homo sapiens): Nsaids inhibit cyclooxygenase (cox) isozymes, which are responsible for the committed step in prostaglandin biosynthesis, and this has been considered the primary mechanism by which nsaids exert their antitumorigenic effects.
- ibuprofen (chemical) down-regulates the activity of PTGS1 by chemical inhibition.
  Evidence (PMID 9544212; in vitro): The IC50 values for two benchmark compounds were determined for comparison. The marketed NSAID ibuprofen was a modestly selective COX-1 inhibitor, while Searle's SC-5766614 was a highly selective (>100-fold) COX-2 inhibitor, results consistent with literature reports.
  Evidence (PMID 9057869; in vitro): Naproxen had similar activity against both COX-1 and COX-2 enzymes (IC50s of 3.2 and 2.5 μM, respectively), whereas ibuprofen was approximately 100-fold more potent for COX-2 (IC50 = 0.1 μM) than for COX-1 (IC50 = 11 μM), and indomethacin was about 50-fold more potent for COX-1 (IC50 = 0.012 μM) than for COX-2 (IC50 = 0.56 μM).
- indometacin (chemical) down-regulates the activity of PTGS1 by chemical inhibition.
  Evidence (PMID 9057869; in vitro): Naproxen had similar activity against both COX-1 and COX-2 enzymes (IC50s of 3.2 and 2.5 μM, respectively), whereas ibuprofen was approximately 100-fold more potent for COX-2 (IC50 = 0.1 μM) than for COX-1 (IC50 = 11 μM), and indomethacin was about 50-fold more potent for COX-1 (IC50 = 0.012 μM) than for COX-2 (IC50 = 0.56 μM).
- ketoprofen (chemical) down-regulates the activity of PTGS1 by chemical inhibition.
  Evidence (PMID 18667313; Homo sapiens, PC-3 cell): Profens, that is, Ketoprofen 1, Suprofen 2 (Fig. 1), were chosen because of their interesting inhibitory activity against cyclooxygenase and of their different selectivity versus the two isoforms COX-1/COX-2.
- naproxen (chemical) down-regulates the activity of PTGS1 by chemical inhibition.
  Evidence (PMID 9057869; in vitro): Naproxen had similar activity against both COX-1 and COX-2 enzymes (IC50s of 3.2 and 2.5 μM, respectively), whereas ibuprofen was approximately 100-fold more potent for COX-2 (IC50 = 0.1 μM) than for COX-1 (IC50 = 11 μM), and indomethacin was about 50-fold more potent for COX-1 (IC50 = 0.012 μM) than for COX-2 (IC50 = 0.56 μM).
- oxaprozin (chemical) down-regulates the activity of PTGS1 by chemical inhibition.
  Evidence (PMID 9650852; Homo sapiens, blood platelet, synovial cell): We used human platelets cyclooxygenase-1 and interleukin-1beta-stimulated human synovial cell cyclooxygenase-2 for measuring cyclooxygenase selectivity. The presence of the enzymes was confirmed by immunoblotting and immunoprecipitation analysis, and by the reverse transcriptase-polymerase chain reaction. Mean IC50 values (microM) for human platelet cyclooxygenase-1 and interleukin-1beta-stimulated human synovial cell cyclooxygenase-2 and cyclooxygenase-1/-2 IC50 ratio of various NSAIDs were as follows: aspirin, 3.2, 26, 0.12; diclofenac, 0.037, 0.00097, 38; etodolac, 122, 0.68, 179; ibuprofen, 3.0, 3.5, 0.86; indomethacin, 0.013, 0.044, 0.30; loxoprofen (active metabolite), 0.38, 0.12, 3.2; NS-398, 12, 0.0095, 1263; oxaprozin, 2.2, 36, 0.061; zaltoprofen, 1.3, 0.34, 3.8; respectively.
- suprofen (chemical) down-regulates the activity of PTGS1 by chemical inhibition.
  Evidence (PMID 18667313; Homo sapiens, PC-3 cell): Profens, that is, Ketoprofen 1, Suprofen 2 (Fig. 1), were chosen because of their interesting inhibitory activity against cyclooxygenase and of their different selectivity versus the two isoforms COX-1/COX-2.